Reaction catalysed:
- a 1,2-diacyl-sn-glycerol + UDP-alpha-D-glucose = a 1,2-diacyl-3-O-(beta-D-glucopyranosyl)-sn-glycerol + UDP + H(+)
Rhea reactions: a 1,2-diacyl-sn-glycerol + UDP-alpha-D-glucose = a 1,2-diacyl-3-O-(beta-D-glucopyranosyl)-sn-glycerol + UDP + H(+) (RHEA:17285)
Cofactors recorded on its proteins: Mg(2+) (3)

Swiss-Prot proteins (3 in 3 organisms):
- Nostoc sp. (strain PCC 7120 / SAG 25.82 / UTEX 2576): all4933 (Q8YMK0)
- Synechocystis sp. (strain ATCC 27184 / PCC 6803 / Kazusa): sll1377 (P74165)
- Trichormus variabilis (strain ATCC 29413 / PCC 7937) (Anabaena variabilis): Ava_2217 (Q3MB01)

This is EC 2.4.1.336, monoglucosyldiacylglycerol synthase.
Class: Transferases (EC 2.-.-.-) > Glycosyltransferases (EC 2.4.-.-) > Hexosyltransferases (EC 2.4.1.-)
Comments:
- The enzymes from cyanobacteria are involved in the biosynthesis of galactolipids found in their photosynthetic membranes.
- The enzyme belongs to the GT2 family of configuration-inverting glycosyltranferases. cf. EC 2.4.1.337.
- Formerly EC 2.4.1.157.
